calcitriol + UDP-alpha-D-glucuronate = calcitriol 25-O-(beta-D-glucuronide) + UDP + H(+)
Rhea reaction RHEA:55836

Left side:
- calcitriol: CHEBI:17823; formula C27H44O3, charge 0; SMILES C=C1/C(=C\C=C2/CCC[C@]3(C)[C@@H]([C@H](C)CCCC(C)(C)O)CC[C@@H]23)C[C@@H](O)C[C@@H]1O
- UDP-alpha-D-glucuronate [UDP-α-D-glucuronate(3−)]: CHEBI:58052; formula C15H19N2O18P2, charge -3; SMILES O=C([O-])[C@H]1O[C@H](OP(=O)([O-])OP(=O)([O-])OC[C@H]2O[C@@H](n3ccc(=O)[nH]c3=O)[C@H](O)[C@@H]2O)[C@H](O)[C@@H](O)[C@@H]1O
Right side:
- calcitriol 25-O-(beta-D-glucuronide) [calcitriol 25-O-(β-D-glucuronate)]: CHEBI:139274; formula C33H51O9, charge -1; SMILES C=C1/C(=C\C=C2/CCC[C@]3(C)[C@@H]([C@H](C)CCCC(C)(C)O[C@@H]4O[C@H](C(=O)[O-])[C@@H](O)[C@H](O)[C@H]4O)CC[C@@H]23)C[C@@H](O)C[C@@H]1O
- UDP [UDP(3−)]: CHEBI:58223; formula C9H11N2O12P2, charge -3; SMILES O=c1ccn([C@@H]2O[C@H](COP(=O)([O-])OP(=O)([O-])[O-])[C@@H](O)[C@H]2O)c(=O)[nH]1
- H(+) [hydron]: CHEBI:15378; formula H, charge 1; SMILES [H+]
Reaction SMILES (left to right): [H][C@@]12CC[C@]([H])([C@H](C)CCCC(C)(C)O)[C@@]1(C)CCC/C2=C\C=C1\C[C@@H](O)C[C@H](O)C1=C.O=C1C=CN([C@@H]2O[C@H](COP(=O)([O-])OP(=O)([O-])O[C@H]3O[C@H](C(=O)[O-])[C@@H](O)[C@H](O)[C@H]3O)[C@@H](O)[C@H]2O)C(=O)N1>>[H][C@@]12CC[C@]([H])([C@H](C)CCCC(C)(C)O[C@@H]3O[C@H](C(=O)[O-])[C@@H](O)[C@H](O)[C@H]3O)[C@@]1(C)CCC/C2=C\C=C1\C[C@@H](O)C[C@H](O)C1=C.O=C1C=CN([C@@H]2O[C@H](COP(=O)([O-])OP(=O)([O-])[O-])[C@@H](O)[C@H]2O)C(=O)N1.[H+]
Status: approved, chemically balanced.
Gene Ontology function: GO:0015020 glucuronosyltransferase activity
Specific form of: alcohol glucuronate acceptor + UDP-alpha-D-glucuronate = a beta-D-glucuronoside + UDP + H(+) (RHEA:63692)

Enzymes curated in Swiss-Prot (2 proteins, 2 organisms):
- Homo sapiens (Human): UGT1A4, UDP-glucuronosyltransferase 1A4 (P22310; physiological direction left-to-right; experimental; PMID:18177842)
- Oryctolagus cuniculus (Rabbit): Ugt1a4, UDP-glucuronosyltransferase 1A4 (Q28612; physiological direction left-to-right; by similarity)

Literature: PMID:18177842
